Reactions and enzymes of one metabolic pathway
- pyruvate decarboxylase (EC 4.1.1.1) [Arabidopsis thaliana PDC1, PDC2, PDC3, PDC4]; acetolactate synthase (EC 2.2.1.6) [Saccharomyces cerevisiae S288C ILV2; Escherichia coli K-12 ilvB, ilvG, ilvH, ilvI, ilvM, ilvN; Arabidopsis thaliana ALS; Bacillus subtilis subsp. subtilis str. 168 ilvB, ilvH, alsS]: 2 pyruvate = 2-acetolactate + CO2
   note: TPP-dependent enzymatic reaction (R00014+R03050); TPP-dependent enzymatic reaction (R00014+R04672); natural substrates
   ids: KEGG R00006,R00226; MetaCyc ACETOLACTSYN-RXN; SABIO-RK 6473,749; BRENDA BR37100,BS386675
- ketol-acid reductoisomerase [NAD(P)+] (EC 1.1.1.383); ketol-acid reductoisomerase (NADP+) (EC 1.1.1.86) [Saccharomyces cerevisiae S288C ILV5; Escherichia coli K-12 ilvC; Arabidopsis thaliana At3g58610; Bacillus subtilis subsp. subtilis str. 168 ilvC]: (2R)-2,3-dihydroxy-3-methylbutanoate + NADP+ = (2S)-2-hydroxy-2-methyl-3-oxobutanoate + NADPH + H+
   note: NAD+ (see R10916); natural substrates
   ids: KEGG R04439; MetaCyc ACETOLACTREDUCTOISOM-RXN,RXN-16061; SABIO-RK 4125; BRENDA BR47598
- alcohol dehydrogenase (EC 1.1.1.1) [Homo sapiens ADH1A, ADH1B, ADH1C, ADH6, ADH7, ADH5; Mus musculus Adh1, Adh7, Adh5; Saccharomyces cerevisiae S288C ADH1, ADH2, ADH3, ADH4, ADH5, SFA1; Escherichia coli K-12 yiaY, adhE, adhP, eutG, frmA; Arabidopsis thaliana ADH1, At1g22430, At1g22440, At1g32780, At1g64710, At4g22110, At5g24760, At5g42250, ADH2]; alcohol dehydrogenase (NADP+) (EC 1.1.1.2) [Homo sapiens AKR1A1, AKR7A3; Mus musculus Akr1a1; Saccharomyces cerevisiae S288C ADH6, ADH7, YPR1; Escherichia coli K-12 ahr, dkgA, dkgB, gpr, yahK, yeaE, yqhD]; cyclohexanol dehydrogenase (EC 1.1.1.245): 2-methylpropan-1-ol + NAD+ = 2-methyl-propan-1-one + NADH
   note: natural substrates
   ids: MetaCyc RXN-7657; SABIO-RK 9859; BRENDA BS186845
- pyruvate decarboxylase (EC 4.1.1.1) [Arabidopsis thaliana PDC1, PDC2, PDC3, PDC4]; benzoylformate decarboxylase (EC 4.1.1.7); branched-chain-2-oxoacid decarboxylase (EC 4.1.1.72) [Saccharomyces cerevisiae S288C ARO10, PDC1, PDC5, PDC6, THI3]; acetolactate synthase (EC 2.2.1.6) [Saccharomyces cerevisiae S288C ILV2; Escherichia coli K-12 ilvB, ilvG, ilvH, ilvI, ilvM, ilvN; Arabidopsis thaliana ALS; Bacillus subtilis subsp. subtilis str. 168 ilvB, ilvH, alsS]: 2-oxoisopentanoate = CO2 + isobutanal
   note: natural substrates
   ids: MetaCyc RXN-7643; BRENDA BS363283
- dihydroxy-acid dehydratase (EC 4.2.1.9) [Saccharomyces cerevisiae S288C ILV3; Escherichia coli K-12 ilvD; Arabidopsis thaliana DHAD; Bacillus subtilis subsp. subtilis str. 168 ilvD]: (R)-2,3-Dihydroxy-3-methylbutanoate <=> 3-Methyl-2-oxobutanoic acid + H2O
   note: natural substrates
   ids: KEGG R04441; MetaCyc DIHYDROXYISOVALDEHYDRAT-RXN
Gene names in square brackets are Swiss-Prot proteins with that EC number.

Pathway: pyruvate fermentation to isobutanol (engineered) (MetaCyc pathway; reactions matched in BKMS-react)